Alanine and aspartate metabolism;Nitrogen metabolism in Chlamydomonas reinhardtii
Subsystem of iRC1080, a genome-scale metabolic model of Chlamydomonas reinhardtii. It holds 2 reactions and 4 genes.

reaction | equation | compartment | EC | gene rule | PMID
ASNS1: Asparagine synthase (glutamine-hydrolysing) | L-Aspartate + ATP + L-Glutamine + H2O -> AMP + L-Asparagine + L-Glutamate + H+ + Diphosphate | cytosol | 6.3.5.4 | CRv4_Au5_s1_g1056_t1 or CRv4_Au5_s7_g13855_t1 | -
ASPSE: Asparaginase | L-Asparagine + H2O + H+ -> L-Aspartate + Ammonium | peroxisome/glyoxysome | 3.5.1.38, 3.5.5.4, 3.5.1.1 | CRv4_Au5_s13_g4589_t1 or CRv4_Au5_s8_g15168_t1 | -